UMP biosynthesis via salvage pathway in Shewanella baltica (strain OS155 / ATCC BAA-1091)

Class: Pyrimidine metabolism

Sub-pathway: UMP from uracil
Step 1 of 1: Uracil phosphoribosyltransferase, gene upp (Sbal_1736), UniProt A3D3D2, EC 2.4.2.9
  UMP + diphosphate = 5-phospho-alpha-D-ribose 1-diphosphate + uracil [RHEA:13017]
  Cofactors: Mg(2+)
  Regulation: Allosterically activated by GTP.
  Evidence for the pathway: by sequence model

Sub-pathway: UMP from uridine
Step 1 of 1: Uridine kinase, gene udk (Sbal_2463), UniProt A3D5E3, EC 2.7.1.48
  uridine + ATP = UMP + ADP + H(+) [RHEA:16825]
  cytidine + ATP = CMP + ADP + H(+) [RHEA:24674]
  Location: Cytoplasm
  Evidence for the pathway: by sequence model
